RHBDD3
Organism: Homo sapiens
Identifier: Q9Y3P4
Protein name: Rhomboid domain-containing protein 3

Regulation collected from pathway and interaction resources:
FOXP3 (Forkhead box protein P3) regulates transcription of RHBDD3 [HTRIdb; PMID 20554955]

Intercellular roles and location: intracellular, transmembrane